Curated chemical-gene interactions, Comparative Toxicogenomics Database
Organism: organism not stated

The compound results in decreased activity of protein:
- F2 (PMID 16305522)

Compound: ximelagatran (MeSH C426686)
